Candidate Homo sapiens genes, from OCR of the figure and alias matching: CDK1, E2F1, E2F2, APAF1, SKP2

Caption: pRb binds to DNA-bound E2F transcriptional regulators and suppresses their target gene expression through recruitment of HDACs, co-repressors, and chromatin remodeling enzymes. It also serves to inhibit the binding of co-activating transcription factors to E2F-bound promoters. Genes regulated by pRb-E2F include regulators of cell cycle progression at the G1/S transition, enzymes required for DNA synthesis, proto-oncogenes, apoptosis regulators, and modifiers of pRb/E2F pathway activity (, , , ).
Paper: Understanding pRb: toward the necessary development of targeted treatments for retinoblastoma. Uma M. Sachdeva, et al. J Clin Invest. 2012 Feb 1;122(2):425-434. PMC3266776, Figure 2
Pathway figure: Understanding pRb: toward the necessary development of targeted treatments for retinoblastoma
